Organism: Homo sapiens
Category: Metabolite Pathway / Metabolic

## Summary
Phosphatidylcholines (PC) are a class of phospholipids that incorporate a phosphocholine headgroup into a diacylglycerol backbone. They are the most abundant phospholipid in eukaryotic cell membranes and has both structural and signalling roles. In eukaryotes, there exist two phosphatidylcholine biosynthesis pathways: the Kennedy pathway and the methylation pathway. The Kennedy pathway begins with the direct phosphorylation of free choline into phosphocholine followed by conversion into CDP-choline and subsequently phosphatidylcholine. It is the major synthesis route in animals. The methylation pathway involves the 3 successive methylations of phosphatidylethanolamine to form phosphatidylcholine. The first reaction of the Kennedy pathway involves the cytosol-localized enzyme choline/ethanolamine kinase catalyzing the conversion of choline into phosphocholine. Second, choline-phosphate cytidylyltransferase, localized to the endoplasmic reticulum membrane, catalyzes the conversion of phosphocholine to CDP-choline. Last, choline/ethanolaminephosphotransferase catalyzes phosphatidylcholine biosynthesis from CDP-choline. It requires either magnesium or manganese ions as cofactors. A parallel Kennedy pathway forms phosphatidylethanolamine from ethanolamine - the only difference being a different enzyme, ethanolamine-phosphate cytidylyltransferase, catalyzing the second step. Phosphatidylethanolamine is also synthesized from phosphatidylserine in the mitochondrial membrane by phosphatidylserine decarboxylase. Phosphatidylethanolamine funnels into the methylation pathway in which phosphatidylethanolamine N-methyltransferase (PEMT) then catalyzes three sequential N-methylation steps to convert phosphatidylethanolamine to phosphatidylcholine. PEMT uses S-adenosyl-L-methionine as a methyl donor.

## Reactions
1. PS(9D3/9M5) => PE(9D3/9M5) + Carbon dioxide; enzyme: Phosphatidylserine decarboxylase proenzyme (PISD)
2. PE(9D3/9M5) + S-Adenosylmethionine => S-Adenosylhomocysteine + PE-NMe(9D3/9M5); enzyme: Phosphatidylethanolamine N-methyltransferase (PEMT)
3. PE-NMe(9D3/9M5) + S-Adenosylmethionine => S-Adenosylhomocysteine + PE-NMe2(9D3/9M5); enzyme: Phosphatidylethanolamine N-methyltransferase (PEMT); EC 2.1.1.71
4. PE-NMe2(9D3/9M5) + S-Adenosylmethionine => S-Adenosylhomocysteine + PC(9D3/9M5); enzyme: Phosphatidylethanolamine N-methyltransferase (PEMT); EC 2.1.1.71
5. Ethanolamine + Adenosine triphosphate => Adenosine diphosphate + Hydrogen Ion + O-Phosphoethanolamine; enzyme: Choline kinase alpha (CHKA); EC 2.7.1.82
6. Cytidine triphosphate + O-Phosphoethanolamine => CDP-Ethanolamine + Pyrophosphate; enzyme: Ethanolamine-phosphate cytidylyltransferase (PCYT2); EC 2.7.7.14
7. CDP-Ethanolamine + DG(9D3/9M5/0:0) => Cytidine monophosphate + PE(9D3/9M5); enzyme: Choline/ethanolaminephosphotransferase 1 (CEPT1)
8. Choline + Adenosine triphosphate => Adenosine diphosphate + Phosphorylcholine; enzyme: Choline kinase alpha (CHKA)
9. Cytidine triphosphate + Phosphorylcholine => CDP-Choline + Pyrophosphate; enzyme: Choline-phosphate cytidylyltransferase A (PCYT1A); EC 2.7.7.15
10. DG(9D3/9M5/0:0) + CDP-Choline => Cytidine monophosphate + Hydrogen Ion + PC(9D3/9M5); enzyme: Choline/ethanolaminephosphotransferase 1 (CEPT1)

## Proteins
Phosphatidylethanolamine N-methyltransferase (PEMT, Q9UBM1); Phosphatidylserine decarboxylase proenzyme (PISD, Q9UG56); Ethanolamine-phosphate cytidylyltransferase (PCYT2, Q99447); Choline/ethanolaminephosphotransferase 1 (CEPT1, Q9Y6K0); Choline kinase alpha (CHKA, P35790); Choline-phosphate cytidylyltransferase A (PCYT1A, P49585)

## Metabolites
Adenosine diphosphate; Adenosine triphosphate; CDP-Choline; CDP-Ethanolamine; Carbon dioxide; Choline; Cytidine monophosphate; Cytidine triphosphate; DG(9D3/9M5/0:0); Ethanolamine; Hydrogen Ion; O-Phosphoethanolamine; PC(9D3/9M5); PE(9D3/9M5); PE-NMe(9D3/9M5); PE-NMe2(9D3/9M5); PS(9D3/9M5); Phosphorylcholine; Pyrophosphate; S-Adenosylhomocysteine; S-Adenosylmethionine

## References
PMID 19915674, PMID 22791820, PMID 10893425, PMID 24387990, PMID 24387991, PMID 7918629, PMID 9083101, PMID 14702039

Pathway: Phosphatidylcholine Biosynthesis PC(9D3/9M5) (SMP0030276, PW031158)